Connecting telomere maintenance and regulation to the developmental origin and differentiation states of neuroblastoma tumor cells
Connecting telomere maintenance and regulation to the developmental origin and differentiation states of neuroblastoma tumor cells. Eun Young Yu, et al. J Hematol Oncol. 2022;15:117. PMC9420296, F2

Telomere structure and maintenance mechanisms. The basic structure of telomere DNA (a double-stranded telomere repeat region that terminates in a 3′ single-stranded overhang) and the major telomere protection complex (shelterin) are illustrated on the left and the two telomere maintenance mechanisms are shown on the right [, , ]. Shelterin comprises a network of six proteins that collectively bind to both the double-stranded telomere repeats and the 3’-overhangs. This special nucleoprotein complex stabilizes chromosome ends by inhibiting DNA damage response and DNA repair pathways. Telomere DNA can also adopt the “T-loop” conformation in which the 3’-overhang forms base pairs with a more proximal region of telomere repeats. This T-loop structure also suppresses the DNA damage response. Telomerase is a special reverse transcriptase comprised of a catalytic protein component (TERT) and a template RNA (TERC). ALT is a recombination-based telomere elongation pathway that resembles break-induced replication. In high-risk neuroblastoma, recurrent genomic aberrations are tightly linked to either the up-regulation of telomerase or activation of ALT. The telomerase pathway is primarily up-regulated by MYCN amplification or TERT promoter re-arrangement, whereas ALT is often activated by alterations in ATRX/DAXX/H3.3 and is associated with telomere replication stress, chromatin de-condensation, and elevated levels of telomere variant repeats

Automatic matches of the figure's words to Homo sapiens gene names (unchecked): ATR, ATM, TPP1, TERF2IP, POT1, MYCN, TERT, ATRX, DAXX, TERC
